MNXR194807: (R)-mandelonitrile lyase

Reaction: cyanide + piperonal = 2-(Benzo[d][1,3]dioxol-6-yl)-2(R)-hydroxyacetonitrile
Not balanced or not checked.
EC numbers: 4.1.2.10 ((R)-mandelonitrile lyase)

The same reaction in each source database:
- SABIO-RK 15347: Cyanide + Piperonal = 2-(Benzo[d][1,3]dioxol-6-yl)-2(R)-hydroxyacetonitrile
